Col8a1 (MGI:MGI:88463)
Organism: Mus musculus
Type: Gene Ontology causal activity model

Annotated activities:
- Col8a1 acts causally upstream of or within positive regulation of cell-substrate adhesion [PMID 18757743]
- Col8a1 acts causally upstream of or within epithelial cell proliferation (occurs in cornea epithelium; acts on population of corneal endothelial cell) [PMID 16051690]
- Col8a1 acts causally upstream of or within camera-type eye morphogenesis [PMID 16051690]